Equation: L-homoserine = 2-oxobutanoate + NH4(+)
Left side:
- L-homoserine [L-homoserine zwitterion]: CHEBI:57476; formula C4H9NO3, charge 0; SMILES [NH3+][C@@H](CCO)C(=O)[O-]
Right side:
- 2-oxobutanoate: CHEBI:16763; formula C4H5O3, charge -1; SMILES CCC(=O)C(=O)[O-]
- NH4(+) [ammonium]: CHEBI:28938; formula H4N, charge 1; SMILES [NH4+]
Reaction SMILES (left to right): [NH3+][C@@H](CCO)C(=O)[O-]>>CCC(=O)C(=O)[O-].[H][N+]([H])([H])[H]
Status: approved, chemically balanced.

Enzymes curated in Swiss-Prot (6 proteins, 6 organisms):
- Rattus norvegicus (Rat): Cth (P18757; physiological direction left-to-right; experimental; PMID:13525371)
- Dictyostelium discoideum (Social amoeba): cysA (Q55DV9; physiological direction left-to-right; by similarity)
- Homo sapiens (Human): CTH (P32929; physiological direction left-to-right; by similarity)
- Macaca fascicularis (Crab-eating macaque) (Cynomolgus monkey): CTH (Q60HG7; physiological direction left-to-right; by similarity)
- Mus musculus (Mouse): Cth (Q8VCN5; physiological direction left-to-right; by similarity)
- Sus scrofa (Pig): CTH (Q19QT7; physiological direction left-to-right; by similarity)

Literature: PMID:14209951, PMID:13641250, PMID:13641251

Enzyme classification: EC 4.4.1.1, cystathionine gamma-lyase
Cross-references: MetaCyc HOMOSERDEAM-RXN
Comment: Multi-step reaction: RHEA:24919 + RHEA:39967 + RHEA:39975
Rhea entry RHEA:24923.
